Automatic matches of the figure's words to Homo sapiens gene names (unchecked): GPX4, GCLC, GCLM, GSS, IDH2

Caption: The diagram of GSH redox cycle.
Paper: Dynamical pathway analysis. Hao Xiong, et al. BMC Syst Biol. 2008;2:9-9. PMC2268661, Figure 2
Pathway figure: The diagram of GSH redox cycle
